MNXR136785: indole-3-acetaldehyde-oxime,NADPH:oxidoreductase

Reaction: Indole-3-acetaldoxime (MNXM1106910) + O2 (MNXM735438) + L-cysteine (MNXM738068) + NADPH (MNXM738702) = NADP(+) (MNXM5) + S-(Indolylmethylthiohydroximoyl)-L-cysteine (MNXM735008) + 2 H2O (WATER)
Not balanced or not checked.
EC numbers: 1.14.-.-

The same reaction in each source database:
- ModelSEED rxn12018 (indole-3-acetaldehyde-oxime,NADPH:oxidoreductase; R08168): NADPH + O2 + H+ + L-Cysteine + Indole-3-acetaldoxime = 2 H2O + NADP + S-(Indolylmethylthiohydroximoyl)-L-cysteine
